hydroxysafflor yellow A
Homo sapiens, Comparative Toxicogenomics Database, MeSH C085278

Hydroxysafflor yellow A results in decreased expression of protein:
- ICAM1, MMP9, TNF, VCAM1 (PMID 32705535)

Interactions in context:
- HK1 protein affects the reaction [hydroxysafflor yellow A inhibits the reaction [[Adenosine Triphosphate co-treated with lipopolysaccharide, Escherichia coli O111 B4] results in increased activity of CASP1 protein]] (PMID 37001609)
- hydroxysafflor yellow A inhibits the reaction [[Adenosine Triphosphate co-treated with lipopolysaccharide, Escherichia coli O111 B4] results in increased activity of and results in increased cleavage of CASP1 protein] (PMID 37001609)
- HK1 protein affects the reaction [hydroxysafflor yellow A inhibits the reaction [[Adenosine Triphosphate co-treated with lipopolysaccharide, Escherichia coli O111 B4] results in increased cleavage of GSDMD protein]] (PMID 37001609)
- hydroxysafflor yellow A inhibits the reaction [[Adenosine Triphosphate co-treated with lipopolysaccharide, Escherichia coli O111 B4] results in increased cleavage of GSDMD protein] (PMID 37001609)
- HK1 protein affects the reaction [hydroxysafflor yellow A inhibits the reaction [[Adenosine Triphosphate co-treated with lipopolysaccharide, Escherichia coli O111 B4] results in increased secretion of IL1B protein]] (PMID 37001609)
- hydroxysafflor yellow A inhibits the reaction [[Adenosine Triphosphate co-treated with lipopolysaccharide, Escherichia coli O111 B4] results in increased expression of HK1 protein] (PMID 37001609)
- hydroxysafflor yellow A inhibits the reaction [Lipopolysaccharides results in increased expression of ICAM1 mRNA] (PMID 22007554)
- hydroxysafflor yellow A inhibits the reaction [[Adenosine Triphosphate co-treated with lipopolysaccharide, Escherichia coli O111 B4] results in increased cleavage of IL1B protein] (PMID 37001609)
- hydroxysafflor yellow A inhibits the reaction [[Adenosine Triphosphate co-treated with lipopolysaccharide, Escherichia coli O111 B4] results in increased secretion of IL1B protein] (PMID 37001609)
- hydroxysafflor yellow A inhibits the reaction [[Adenosine Triphosphate co-treated with lipopolysaccharide, Escherichia coli O111 B4] results in increased secretion of IL6 protein] (PMID 37001609)
- hydroxysafflor yellow A inhibits the reaction [Lipopolysaccharides results in increased expression of IL6 mRNA] (PMID 22007554)
- hydroxysafflor yellow A results in decreased phosphorylation of and results in decreased expression of NFKBIA protein modified form (PMID 32705535)
- hydroxysafflor yellow A results in decreased phosphorylation of and results in decreased expression of RELA protein modified form (PMID 32705535)
- hydroxysafflor yellow A inhibits the reaction [[Adenosine Triphosphate co-treated with lipopolysaccharide, Escherichia coli O111 B4] results in increased secretion of TNF protein] (PMID 37001609)
- hydroxysafflor yellow A inhibits the reaction [Lipopolysaccharides results in increased expression of TNF mRNA] (PMID 22007554)
- hydroxysafflor yellow A inhibits the reaction [Lipopolysaccharides results in increased expression of VCAM1 mRNA] (PMID 22007554)

Effects on cell and tissue processes:
- [Adenosine Triphosphate co-treated with lipopolysaccharide, Escherichia coli O111 B4 co-treated with hydroxysafflor yellow A] affects amino acid metabolic process, in THP-1 Cells (PMID 37001609)
- [[Adenosine Triphosphate co-treated with lipopolysaccharide, Escherichia coli O111 B4 co-treated with hydroxysafflor yellow A] affects amino acid metabolic process] which results in increased abundance of Lysine, in THP-1 Cells (PMID 37001609)
- [[Adenosine Triphosphate co-treated with lipopolysaccharide, Escherichia coli O111 B4 co-treated with hydroxysafflor yellow A] affects amino acid metabolic process] which results in increased abundance of Tyrosine, in THP-1 Cells (PMID 37001609)
- [Adenosine Triphosphate co-treated with lipopolysaccharide, Escherichia coli O111 B4 co-treated with hydroxysafflor yellow A] affects carbohydrate metabolic process, in THP-1 Cells (PMID 37001609)
- [[Adenosine Triphosphate co-treated with lipopolysaccharide, Escherichia coli O111 B4 co-treated with hydroxysafflor yellow A] affects carbohydrate metabolic process] which results in increased abundance of Galactose, in THP-1 Cells (PMID 37001609)
- [[Adenosine Triphosphate co-treated with lipopolysaccharide, Escherichia coli O111 B4 co-treated with hydroxysafflor yellow A] affects carbohydrate metabolic process] which results in increased abundance of Glucose-6-Phosphate, in THP-1 Cells (PMID 37001609)
- [Adenosine Triphosphate co-treated with lipopolysaccharide, Escherichia coli O111 B4 co-treated with hydroxysafflor yellow A] affects carboxylic acid metabolic process, in THP-1 Cells (PMID 37001609)
- [[Adenosine Triphosphate co-treated with lipopolysaccharide, Escherichia coli O111 B4 co-treated with hydroxysafflor yellow A] affects carboxylic acid metabolic process] which results in increased abundance of 3-Hydroxybutyric Acid, in THP-1 Cells (PMID 37001609)
- [[Adenosine Triphosphate co-treated with lipopolysaccharide, Escherichia coli O111 B4 co-treated with hydroxysafflor yellow A] affects carboxylic acid metabolic process] which results in increased abundance of alpha-keto-beta-methylvaleric acid, in THP-1 Cells (PMID 37001609)
- [[Adenosine Triphosphate co-treated with lipopolysaccharide, Escherichia coli O111 B4 co-treated with hydroxysafflor yellow A] affects carboxylic acid metabolic process] which results in increased abundance of alpha-ketoisocaproic acid, in THP-1 Cells (PMID 37001609)
- [[Adenosine Triphosphate co-treated with lipopolysaccharide, Escherichia coli O111 B4 co-treated with hydroxysafflor yellow A] affects carboxylic acid metabolic process] which results in increased abundance of malic acid, in THP-1 Cells (PMID 37001609)
- [[Adenosine Triphosphate co-treated with lipopolysaccharide, Escherichia coli O111 B4 co-treated with hydroxysafflor yellow A] affects carboxylic acid metabolic process] which results in increased abundance of Succinic Acid, in THP-1 Cells (PMID 37001609)
- [Adenosine Triphosphate co-treated with lipopolysaccharide, Escherichia coli O111 B4 co-treated with hydroxysafflor yellow A] affects glucose metabolic process, in THP-1 Cells (PMID 37001609)
- [[Adenosine Triphosphate co-treated with lipopolysaccharide, Escherichia coli O111 B4 co-treated with hydroxysafflor yellow A] affects glucose metabolic process] which results in increased abundance of Glucose, in THP-1 Cells (PMID 37001609)
- hydroxysafflor yellow A affects I-kappaB kinase/NF-kappaB signaling, in Esophagus, Cell Line, Tumor (PMID 32705535)
- [Adenosine Triphosphate co-treated with lipopolysaccharide, Escherichia coli O111 B4 co-treated with hydroxysafflor yellow A] affects lactate metabolic process, in THP-1 Cells (PMID 37001609)
- [[Adenosine Triphosphate co-treated with lipopolysaccharide, Escherichia coli O111 B4 co-treated with hydroxysafflor yellow A] affects lactate metabolic process] which results in increased abundance of Lactic Acid, in THP-1 Cells (PMID 37001609)
- hydroxysafflor yellow A results in increased negative regulation of cell migration, in Esophagus, Cell Line, Tumor (PMID 32705535)
- hydroxysafflor yellow A results in increased negative regulation of cell population proliferation, in Esophagus, Cell Line, Tumor (PMID 32705535)
- hydroxysafflor yellow A results in increased positive regulation of apoptotic process, in Esophagus, Cell Line, Tumor (PMID 32705535)
